Regulon: EEL regulon
Species: Arabidopsis thaliana
Database: AGRIS AtRegNet
Regulator gene: AT2G41070, Basic-leucine zipper (bZIP) transcription factor family protein

Targets (2):
- 4CL1 (AT1G51680), 4-coumarate:CoA ligase 1: direct, Taylor-Teeples et al. 2014, PMID 25533953
- IRX6 (AT5G15630), COBRA-like extracellular glycosyl-phosphatidyl inositol-anchored protein family: direct, Taylor-Teeples et al. 2014, PMID 25533953
